Colforsin
Canis lupus familiaris, Comparative Toxicogenomics Database, MeSH D005576

Colforsin results in increased activity of protein:
- NR1I2 (PMID 27732639)

Interactions in context:
- 2-(2-amino-3-methoxyphenyl)-4H-1-benzopyran-4-one inhibits the reaction [[Colforsin co-treated with INS protein] results in increased phosphorylation of MAPK1 protein] (PMID 12639917)
- 2-(2-amino-3-methoxyphenyl)-4H-1-benzopyran-4-one inhibits the reaction [[Colforsin co-treated with INS protein] results in increased phosphorylation of MAPK3 protein] (PMID 12639917)
- [Colforsin co-treated with INS protein] results in increased phosphorylation of MAPK1 protein (PMID 12639917)
- [Colforsin co-treated with INS protein] results in increased phosphorylation of MAPK3 protein (PMID 12639917)

Effects on cell and tissue processes:
- Colforsin results in decreased histamine secretion mediated by immunoglobulin, in Mast Cells (PMID 2468293)
- Colforsin affects regulation of membrane potential, in Saphenous Vein, Muscle, Smooth, Vascular (PMID 7529310)
- Glyburide inhibits the reaction [Colforsin affects regulation of membrane potential], in Saphenous Vein, Muscle, Smooth, Vascular (PMID 7529310)
